# Type XVI RTKs: DDR (collagen receptor) family
Class: catalytic receptor

Members:
discoidin domain receptor tyrosine kinase 1: DDR1 (discoidin domain receptor tyrosine kinase 1)
discoidin domain receptor tyrosine kinase 2: DDR2 (discoidin domain receptor tyrosine kinase 2)